SynGO synapse annotation of Ctnna2
GO-CAM causal activity model. Organism: Mus musculus.
Rationale: NCAT2 (Hirano et al., 1992), a rat mAb against alphaN-catenin, was used for production of other mAbs to this protein. alphaN-catenin selective monoclonal antibody is used in immunoperoxidase and immunogold labelling of cerebellum and cortex. The authors highlighted recruitment to symmetrical pre- and post synaptic adherence appositions that tend to border release site. They also show early developmental recruitment of this symmetrical adhesive structures prior to synaptic vesicle clustering. 2/11/2017 Pim - Based on the interaction with N-cadherin shown in Fig.8 the 'extrinsic component...' variant of membrane association was used.. Experimental description: Materials and methods. "For adult mice those older than 1 mo were used.........The days when the animals were born was regarded as postnatal day 0. The study also used chicken tissue but figures for the annotation involved mouse tissue.

Annotated activities:
1. activity of Ctnna2 [PMID 8909549]
   occurs in: extrinsic component of postsynaptic membrane (part of parallel fiber to Purkinje cell synapse) [PMID 8909549]

2. activity of Ctnna2 [PMID 8909549]
   occurs in: extrinsic component of postsynaptic membrane (part of cerebellum) [PMID 8909549]

3. activity of Ctnna2 [PMID 8909549]
   occurs in: extrinsic component of postsynaptic membrane (part of hippocampal mossy fiber to CA3 synapse) [PMID 8909549]

4. activity of Ctnna2 [PMID 8909549]
   occurs in: extrinsic component of postsynaptic membrane (part of cerebral cortex) [PMID 8909549]

Gene products: Ctnna2